Nonprogressive cerebellar ataxia with mental retardation
KEGG disease H02273
Category: Nervous system disease

Nonprogressive cerebellar ataxia with mental retardation (CANPMR) is an autosomal dominant disorder with variable combination of mild dysmorphism, intellectual disability, developmental delay, behavioral problems and cerebellar abnormalities. Heterozygous deletions in the CAMTA1 gene were recently reported in CANPMR patients.

## Genes
CAMTA1 (calmodulin binding transcription activator 1)

## Classification
Human diseases in ICD-11 classification > 08 Diseases of the nervous system > Movement disorders > 8A03  Ataxic disorders

## Cross-references
ICD-11: 8A03.1Y
OMIM: 614756

## References
Shinawi M et al. Intragenic CAMTA1 deletions are associated with a spectrum of neurobehavioral phenotypes. Clin Genet 87:478-82 (2015) doi:10.1111/cge.12407
Thevenon J et al. Intragenic CAMTA1 rearrangements cause non-progressive congenital ataxia with or without intellectual disability. J Med Genet 49:400-8 (2012) doi:10.1136/jmedgenet-2012-100856
